Increased, Serum creatinine leads to Occurrence, Cystic dilatation (renal tubule)
Key event relationship 814, AOP-Wiki
Upstream event: Increased, Serum creatinine
Downstream event: Occurrence, Cystic dilatation (renal tubule)

Taxa (evidence): Sprague-Dawley, human

Part of:
- Kidney dysfunction by decreased thyroid hormone (AOP 128)